PEX14 (SGD:S000003121)
Organism: Saccharomyces cerevisiae S288C
Type: Gene Ontology causal activity model

Annotated activities:
- PEX14 acts in protein import into peroxisome matrix, docking [physical interaction: PMID 9094717]
- PEX14 has protein-macromolecule adaptor activity; input PEX7 [physical interaction: PMID 9094717]
- PEX14 has protein-macromolecule adaptor activity; input PEX13 [physical interaction: PMID 9094717]
- PEX14 has protein-macromolecule adaptor activity; input PEX5 [physical interaction: PMID 9094717]
Other statements:
- PEX14 (located in peroxisomal membrane) [direct assay: PMID 9312008]
- PEX14 (part of peroxisomal importomer complex) [direct assay: PMID 12667447]